Organism: Homo sapiens

Steps in order:

Step 1. Binding
Group I mGlu receptor [integral component of plasma membrane] + G alpha q_GDP:(G beta:G gamma) [plasma membrane] -> Group I mGlu receptor:G proteins {form 2} [plasma membrane]
Where:
  Group I mGlu receptor: any of GRM5, GRM1
  G alpha q_GDP:(G beta:G gamma) = complex of G beta:G gamma, G alpha q_GDP
  G beta:G gamma = complex of G beta, G gamma
  G beta: any of GNB5, GNB3
  G gamma: any of GNGT2
  G alpha q_GDP = complex of G alpha q, GDP
  G alpha q: any of GNAQ
  Group I mGlu receptor:G proteins {form 2} = complex of G alpha q_GDP:(G beta:G gamma), Group I mGlu receptor
Evidence (PubMed): 11672421
Followed by: step 2

Step 2. Gdp-gtp exchange
G alpha q_GDP -> G alpha q_GTP
Location: plasma membrane
Where:
  G alpha q_GTP = complex of G alpha q, GTP
Evidence (PubMed): 14734786

Members (6): GNAQ, GNB3, GNB5, GNGT2, GRM1, GRM5

Name of the pathway: G alpha q GDP-GTP exchange signaling ( GPCR GroupI metabotropic glutamate receptor signaling pathway )
INOH (Pathway Commons 12) MI0019504

Evidence (PubMed): 14734786